p50-p65 NF(kappa)B-SRC1 complex

Organism: Homo sapiens

Subunits
Nuclear receptor coactivator 1 (NCOA1, UniProt Q15788), EC 2.3.1.48. Nuclear receptor coactivator that directly binds nuclear receptors and stimulates the transcriptional activities in a hormone-dependent fashion. Involved in the coactivation of different nuclear receptors, such as for steroids (PGR, GR and ER), retinoids (RXRs), thyroid hormone (TRs) and prostanoids (PPARs). Also involved in coactivation mediated by STAT3, STAT5A, STAT5B and STAT6 transcription factors. Displays histone acetyltransferase activity toward H3 and H4; the relevance of such activity remains however unclear. Plays a central role in creating multisubunit coactivator complexes that act via remodeling of chromatin, and possibly acts by participating in both chromatin remodeling and recruitment of general transcription factors. Required with NCOA2 to control energy balance between white and brown adipose tissues. Required for mediating steroid hormone response. Isoform 2 has a higher thyroid hormone-dependent transactivation activity than isoform 1 and isoform 3.
Nuclear factor NF-kappa-B p105 subunit (NFKB1, UniProt P19838). NF-kappa-B is a pleiotropic transcription factor present in almost all cell types and is the endpoint of a series of signal transduction events that are initiated by a vast array of stimuli related to many biological processes such as inflammation, immunity, differentiation, cell growth, tumorigenesis and apoptosis. NF-kappa-B is a homo- or heterodimeric complex formed by the Rel-like domain-containing proteins RELA/p65, RELB, NFKB1/p105, NFKB1/p50, REL and NFKB2/p52 and the heterodimeric p65-p50 complex appears to be most abundant one. The dimers bind at kappa-B sites in the DNA of their target genes and the individual dimers have distinct preferences for different kappa-B sites that they can bind with distinguishable affinity and specificity. Different dimer combinations act as transcriptional activators or repressors, respectively. NF-kappa-B is controlled by various mechanisms of post-translational modification and subcellular compartmentalization as well as by interactions with other cofactors or corepressors. NF-kappa-B complexes are held in the cytoplasm in an inactive state complexed with members of the NF-kappa-B inhibitor (I-kappa-B) family. In a conventional activation pathway, I-kappa-B is phosphorylated by I-kappa-B kinases (IKKs) in response to different activators, subsequently degraded thus liberating the active NF-kappa-B complex which translocates to the nucleus. NF-kappa-B heterodimeric p65-p50 and RelB-p50 complexes are transcriptional activators. The NF-kappa-B p50-p50 homodimer is a transcriptional repressor, but can act as a transcriptional activator when associated with BCL3. NFKB1 appears to have dual functions such as cytoplasmic retention of attached NF-kappa-B proteins by p105 and generation of p50 by a cotranslational processing. The proteasome-mediated process ensures the production of both p50 and p105 and preserves their independent function, although processing of NFKB1/p105 also appears to occur post-translationally. p50 binds to the kappa-B consensus sequence 5'-GGRNNYYCC-3', located in the enhancer region of genes involved in immune response and acute phase reactions. In a complex with MAP3K8, NFKB1/p105 represses MAP3K8-induced MAPK signaling; active MAP3K8 is released by proteasome-dependent degradation of NFKB1/p105.
Transcription factor p65 (RELA, UniProt Q04206). NF-kappa-B is a pleiotropic transcription factor present in almost all cell types and is the endpoint of a series of signal transduction events that are initiated by a vast array of stimuli related to many biological processes such as inflammation, immunity, differentiation, cell growth, tumorigenesis and apoptosis. NF-kappa-B is a homo- or heterodimeric complex formed by the Rel-like domain-containing proteins RELA/p65, RELB, NFKB1/p105, NFKB1/p50, REL and NFKB2/p52 and the heterodimeric p65-p50 complex appears to be most abundant one. The dimers bind at kappa-B sites in the DNA of their target genes and the individual dimers have distinct preferences for different kappa-B sites that they can bind with distinguishable affinity and specificity. Different dimer combinations act as transcriptional activators or repressors, respectively. NF-kappa-B is controlled by various mechanisms of post-translational modification and subcellular compartmentalization as well as by interactions with other cofactors or corepressors. NF-kappa-B complexes are held in the cytoplasm in an inactive state complexed with members of the NF-kappa-B inhibitor (I-kappa-B) family. In a conventional activation pathway, I-kappa-B is phosphorylated by I-kappa-B kinases (IKKs) in response to different activators, subsequently degraded thus liberating the active NF-kappa-B complex which translocates to the nucleus. NF-kappa-B heterodimeric p65-p50 and p65-c-Rel complexes are transcriptional activators. The NF-kappa-B p65-p65 complex appears to be involved in invasin-mediated activation of IL-8 expression. The inhibitory effect of I-kappa-B upon NF-kappa-B the cytoplasm is exerted primarily through the interaction with p65. p65 shows a weak DNA-binding site which could contribute directly to DNA binding in the NF-kappa-B complex. Associates with chromatin at the NF-kappa-B promoter region via association with DDX1. Essential for cytokine gene expression in T-cells (PubMed:15790681).